# Probable phosphatidylinositol-4-phosphate 5-kinase MSS4 (MSS4, YDR208W, UniProt P38994); also called 1-phosphatidylinositol-4-phosphate kinase, Diphosphoinositide kinase, PIP5K

Organism: Saccharomyces cerevisiae S288C
EC: 2.7.1.68
General function: Involved in phosphatidylinositol phosphate kinase activity
Specific function: Catalyzes the phosphorylation of phosphatidylinositol-4- phosphate on the fifth hydroxyl of the myo-inositol ring, to form phosphatidylinositol-4,5-biphosphate. Acts downstream of STT4, but in a pathway that does not involve PKC1. May be involved in the organization of the actin cytoskeleton

## Pathways
Inositol phosphate metabolism (PW002495); Stress-activated signalling pathways: cell wall stress test 1 (PW007861); Inositol phosphate metabolism (ec00562)

## Reactions
PIP(18:0/20:4(5Z,8Z,11Z,14Z)) + phosphate => PIP2(18:0/20:4(5Z,8Z,11Z,14Z))
Adenosine triphosphate + 1-phosphatidyl-1D-myo-inositol 4-phosphate + hydron <=> ADP + 1D-myo-inositol 4,5-bisphosphate
Adenosine triphosphate + 1-phosphatidyl-1D-myo-inositol 4-phosphate => ADP + 1D-myo-inositol 4,5-bisphosphate

## Metabolites
Adenosine triphosphate; hydron; phosphate; ADP; PIP(18:0/20:4(5Z,8Z,11Z,14Z)); PIP2(18:0/20:4(5Z,8Z,11Z,14Z))

## Gene Ontology
Function: lipid kinase activity; phosphatidylinositol phosphate kinase activity; catalytic activity; transferase activity; transferase activity, transferring phosphorus-containing groups; kinase activity
Process: phospholipid metabolic process; glycerophospholipid metabolic process; phosphoinositide metabolic process; phosphatidylinositol metabolic process; metabolic process; organophosphate metabolic process

## References
PMID 8152413, PMID 9169867, PMID 9624178, PMID 17330950, PMID 17563356, PMID 18407956